1-(9Z,12Z-octadecadienoyl)-2-(9Z,12Z,15Z-octadecatrienoyl)-sn-glycero-3-phospho-(1'-myo-inositol) (cpd25180) in ModelSEED biochemistry

formula C45H76O13P, charge -1, mass 856.0; SMILES CC/C=C\C/C=C\C/C=C\CCCCCCCC(=O)O[C@H](COC(=O)CCCCCCC/C=C\C/C=C\CCCCC)COP(=O)([O-])O[C@@H]1[C@H](O)[C@H](O)[C@@H](O)[C@H](O)[C@H]1O; InChIKey WMMFFYJKTYDOCO-NENLYGQWSA-M

Synonyms: 1-18:2-2-18:3-phosphatidylinositol; 18:2-18:3-PI

MetaCyc CPD-8330

Formed in:
- H2O [inside] + ATP [inside] + 1-(9Z,12Z-octadecadienoyl)-2-(9Z,12Z,15Z-octadecatrienoyl)-sn-glycero-3-phospho-(1'-myo-inositol) [inside] => ADP [inside] + Phosphate [inside] + H+ [inside] + 1-(9Z,12Z-octadecadienoyl)-2-(9Z,12Z,15Z-octadecatrienoyl)-sn-glycero-3-phospho-(1'-myo-inositol) [outside] (rxn18267, EC 3.6.3.1)